Protein: SATB1 (SATB homeobox 1)
Species: Homo sapiens
Database: PhosphoSitePlus regulatory sites
Protein type: DNA-binding; Transcription factor
UniProt: Q01826

Modified sites with a known effect (4):
- K136 acetylation: KGLIQVGkWNPVPLS | domain ULD | function: molecular association, regulation | process: transcription, induced | other binding: DNA (disrupted) | note: Upregulates gene expression | PMID 16630892
- S185 phosphorylation: DLPPEQWsHTTVRNA | domain CUTL | function: molecular association, regulation; acetylation | process: transcription, inhibited | protein binding: HDAC1 (induced); PCAF (induced) | other binding: DNA (induced) | note: Downregulates gene expression | PMID 16630892
- T188 phosphorylation: PEQWSHTtVRNALKD | domain CUTL | function: sumoylation; molecular association, regulation; intracellular localization | protein binding: PIAS1 (disrupted) | PMID 20351170
- K744 sumoylation: TNTLFSVkLEEELSV | function: protein degradation; intracellular localization | process: apoptosis, induced | PMID 18408014
